Lipg, lipase, endothelial (Rattus norvegicus)
=============================================

Lipid-related gene in the LIPID MAPS Proteome Database (LMP013072). Gene ID 291437. UniProt Q8VBX1.

Synonyms: lipase;
Alternate names: endothelial lipase; EDL; lipase G; endothelial-derived lipase;
Map Location: 18q12.3
EC Number: 3.1.1.3
Catalytic Activity: Triacylglycerol + H(2)O = diacylglycerol + a carboxylate.
Function: Has phospholipase and triglyceride lipase activities. Hydrolyzes high density lipoproteins (HDL) more efficiently than other lipoproteins. Binds heparin (By similarity)
Similarity: Belongs to the AB hydrolase superfamily. Lipase family
Similarity: Contains 1 PLAT domain. {ECO:0000255 PROSITE- ProRule:PRU00152}.
Subcellular Location: Secreted .
Subunit: Head to tail Homodimer. Interacts with apolipoprotein C-2 (By similarity)
KEGG pathways: Acylglycerol degradation; Glycerolipid metabolism; Metabolic pathways
GO function: heparin binding (IEA); lipoprotein lipase activity (IEA); phosphatidylcholine 1-acylhydrolase activity (IEA)
GO process: cell proliferation (IDA); cholesterol homeostasis (IEA); high-density lipoprotein particle remodeling (IEA); lipid catabolic process (IEA); phospholipid homeostasis (IEA); positive regulation of cholesterol transport (IEA); positive regulation of high-density lipoprotein particle clearance (IEA); regulation of lipoprotein metabolic process (IEA); response to nutrient (IEP); reverse cholesterol transport (IEA)
GO component: extracellular space (IDA)
Domains: Alpha/Beta hydrolase fold; Lipase, N-terminal; Lipase/lipooxygenase, PLAT/LH2; Lipoprotein lipase; Lipoprotein_lipase_LIPH; PLAT/LH2 domain; Triacylglycerol lipase family